Fructose catabolism

Organism: Homo sapiens
Source: Reactome R-HSA-70350; GO: obsolete fructose catabolic process to hydroxyacetone phosphate and glyceraldehyde-3-phosphate (GO:0061624)

Fructose occurs naturally in foods as a free monosaccharide and as a component of the disaccharide sucrose. It is also widely used as a sweetener. In the body, fructose catabolism occurs in the liver and to a lesser extent in the kidney and small intestine. In these tissues, it is converted to dihydroxyacetone phosphate and D-glyceraldehyde 3-phosphate, two intermediates in the glycolytic pathway, in a sequence of three reactions. It is phosphorylated to form fructose 1-phosphate, which is cleaved by aldolase to yield dihydroxyacetone phosphate and D-glyceraldehyde, and the latter compound is phosphorylated to yield D-glyceraldehyde 3-phosphate. Other pathways exist for the conversion of D-glyceraldehyde to intermediates of glycolysis, but these appear to play only a minor role in normal fructose metabolism (Sillero et al. 1969).
PMID: 5823111, 8213607

Parent pathway: Fructose metabolism

Steps in order:

Step 1: KHK dimer phosphorylates Fru to Fru 1-P
Inputs: beta-D-Fru + ATP
Outputs: ADP + beta-D-Fru 1-P + H+
Compartment: cytosol
Enzyme or catalyst: KHK dimer, ketohexokinase activity (EC 2.7.1.3)
Activators (+): K+
Inhibitors (-): ADP
Cytosolic ketohexokinase (KHK, also known as fructokinase) catalyzes the reaction of D-fructose (Fru) and ATP to form D-fructose 1-phosphate (Fru 1-P) and ADP. Two isoforms of the enzyme, A and C, are encoded by alternatively spliced forms of the gene; both form catalytically active dimers. The C isoform is predominant in liver and kidney tissues, has high affinity for fructose, and is probably responsible for the bulk of fructose phosphorylation in vivo (Asipu et al. 2003; Trinh et al. 2009). The A isoform is found in lower levels in many other tissues and may serve a role in fructose metabolism outside of liver and kidney (Funari et al. 2005). The physiological role of KHK has been established from metabolic and DNA sequencing studies of patients with essential fructosuria (Bonthron et al. 1994) and in mouse models for this disease (Diggle et al. 2010; Ishimoto et al. 2012).
Where:
  beta-D-Fru = beta-D-fructofuranose
  beta-D-Fru 1-P = beta-D-fructofuranose 1-phosphate(2-)
  KHK dimer = complex of 2 KHK
PMID: 20841500, 19237742, 16266770, 22371574, 7833921, 12941785
Follows, from another pathway: SORD oxidizes D-sorbitol to Fru (in Fructose biosynthesis)
Leads to: step 2

Step 2: ALDOB tetramer cleaves Fru-1-P to GA and DHAP
Inputs: beta-D-Fru 1-P
Outputs: DHAP + GA
Compartment: cytosol
Enzyme or catalyst: ALDOB tetramer, fructose-1-phosphate aldolase activity
Cytosolic aldolase B (ALDOB) catalyzes the reaction of D-fructose 1-phosphate (Fru 1-P) to form dihydroxyacetone phosphate (DHAP) and D-glyceraldehyde (GA) (Hers & Kusaka 1953; Schapira 1975). The active form of the enzyme is a tetramer (Dalby et al. 2001). Deficiencies in the enzyme are associated with hereditary fructose intolerance in vivo (e.g., Tolan 1995; Ali et al. 1998).
ALDOB is the same aldolase isoform that catalyzes the reversible cleavage of fructose-1,6-bisphosphate in glycolysis. This isoform, found in liver, kidney, and intestine, is approximately equally active with fructose 1 phosphate and fructose 1,6 bisphosphate as substrates at saturating concentrations, while the muscle and brain isoforms (ALDOA and ALDOC, respectively), have little activity with fructose-1-phosphate (Lebherz & Rutter 1969; Penhoet et el. 1969).
Where:
  DHAP = glycerone phosphate(2-)
  GA = D-glyceraldehyde
  ALDOB tetramer = complex of 4 ALDOB
PMID: 13093749, 8535439, 5353106, 11679716, 9610797, 5777313, 805723
Leads to: step 5, step 3
Leads on, in another pathway, to: TPI1 dimer isomerizes DHAP to GA3P (in Glycolysis)

Step 3: ALDH1A1 oxidises GA to DGA
Inputs: GA + H2O + NAD
Outputs: NADH + DGA + 2 H+
Compartment: cytosol
Enzyme or catalyst: ALDH1A1 tetramer, aldehyde dehydrogenase (NAD+) activity (EC 1.2.1.3)
Retinal dehydrogenase 1 (ALDH1A1 tetramer) is a cytosolic aldehyde dehydrogenase that can oxidise glyceraldehyde (GA) to D-glycerate (DGA) (Yoval-Sanchez et al. 2013). DGA is a metabolite in a minor pathway of fructose catabolism and serine catabolism.
Where:
  DGA = D-glycerate
  ALDH1A1 tetramer = complex of 4 ALDH1A1
PMID: 23444097
Leads to: step 4

Step 4: GLYCTK phosphorylates DGA to 3PDGA
Inputs: DGA + ATP
Outputs: ADP + H+ + 3PDGA
Compartment: cytosol
Enzyme or catalyst: GLYCTK, glycerate kinase activity (EC 2.7.1.31)
D-glyceric acid (DGA) is an intermediate of serine catabolism and of a minor pathway of fructose metabolism. The only known fate of DGA is phosphorylation to 3-phospho-D-glyceric acid (3PDGA) by cytosolic glycerate kinase (GLYCTK) (Yu et al. 2006). Defects in GLYCTK can cause D-glyceric aciduria (D-GA; MIM:220120), a rare inborn error of serine and fructose metabolism where DGA is excreted in large amounts in the urine. A variable phenotype is observed, ranging from severe mental retardation and death to milder speech delays and normal development (Van Schaftingen 1989, Sass et al. 2010).
Where:
  3PDGA = 3-phosphonato-D-glycerate(3-)
PMID: 2537226, 20949620, 16753811

Step 5: ATP + D-glyceraldehyde => ADP + D-glyceraldehyde 3-phosphate
Inputs: GA + ATP
Outputs: GA3P + ADP
Compartment: cytosol
Enzyme or catalyst: TKFC:2Mg2+ dimer, triokinase activity (EC 2.7.1.28)
Cytosolic dihydroxyacetone kinase (DAK) catalyzes the reaction of ATP and D-glyceraldehyde (GA) to form ADP and D-glyceraldehyde 3-phosphate (GA3P). This reaction was originally characterized in studies of guinea pig liver and human erythrocytes (Hers & Kusaka 1953; Beutler & Guinto 1973). The human enzyme has been cloned and studied (Cabezas et al. 2005; Rodrigues et al. 2014). DAK/TKFC also catalyzes the phosphorylation of dihydroxyacetone (DHA) to dihydroxyacetone phosphate (DHAP), not a necessary step in fructose catabolism, but possibly functional on exogenous DHA. Triokinase activities on GA and DHA require homodimeric enzyme formed by two-domain subunits, where triose binds to one subunit and ATP to the other, each in a different domain.
DAK/TKFC is a bifunctional enzyme which, besides the ATP/Mg-dependent phosphorylation of GA and DHA, also catalyses, in presence of Mn2+, a unisubstrate reaction splitting flavin-adenine dinucleotide (FAD) into riboflavin cyclic 4',5'-phosphate (cyclic FMN) and AMP (Cabezas et al. 2005; Rodrigues et al. 2014).
In addition, DAK/TKFC protein binds to MDA5 and acts as a negative regulator of MDA5-mediated induction of IFN-alpha/beta pathways (Diao et al. 2007). Potentially related to this TKFC effect are the observations that hepatic DAK/TKFC levels correlate with outcome in chronic hepatitis C patients treated with interferon (Perdomo et al. 2012), and that a DAK/TKFC serum peptide is a predictor of disease severity in hepatitis B patients (Xu et al. 2013).
Where:
  GA3P = D-glyceraldehyde 3-phosphate(2-)
  TKFC:2Mg2+ dimer = complex of 4 Mg2+, 2 TKFC
PMID: 13093749, 24569995, 16289032, 24289155, 4688871, 22098443
Leads on, in another pathway, to: GADPH tetramer dehydrogenates GA3P (in Glycolysis)

Members (5): ALDH1A1, ALDOB, GLYCTK, KHK, TKFC